# LDHB (lactate dehydrogenase B)

Organism: Homo sapiens
Source: PhosphoSitePlus regulatory sites

Modified sites with a known effect (1):
- S162 phosphorylation: PKHRVIGsGCNLDSA | function: enzymatic activity, induced | process: cell cycle regulation; carcinogenesis, induced; cell growth, induced | note: promotes glycolysis | PMID 31804482

Protein type: Amino Acid Metabolism - cysteine and methionine; Carbohydrate Metabolism - glycolysis and gluconeogenesis; Carbohydrate Metabolism - propanoate; Carbohydrate Metabolism - pyruvate; EC 1.1.1.27; Oxidoreductase
UniProt: P07195
